Organism: Homo sapiens

Regulation collected from pathway and interaction resources:
- IL9 (Interleukin-9) activates [this gene product] [CellCall, CellTalkDB, DIP, DLRP, Fantom5, Guide2Pharma, HPMR, HPRD, Kirouac2010, NetPath, Ramilowski2015, SIGNOR, SPIKE, STRING, SignaLink3, UniProt, Wang, connectomeDB2020, iTALK; PMID 953591811588013, 9535918, 9261146, 11588013, 116, 1376929, 10642536, 23331499]
- IL2RA (Interleukin-2 receptor subunit alpha) acts on [this gene product] [Cellinker; PMID 18829468]
- JAK1 (Tyrosine-protein kinase JAK1) acts on [this gene product] [HPRD, InnateDB, NetPath, PhosphoPoint, PhosphoSite, SPIKE; PMID 8756628]
- Signalling regulators without a cited paper, each inhibits [this gene product]: CBL, CBLB, CBLC, PTPN6, SOCS1, SOCS2, SOCS3, SOCS4, SOCS5, SOCS7 [Wang]
- Phosphorylation at Tyr407 by JAK1 [KEA; PMID 8756628]
- Binding partners, no direction known: IL2RG [HPRD, NetPath, SPIKE, Wang; PMID 11418623, 7718508]; KAT5 [HPRD, Lit-BM-17, MPPI, NetPath, SPIKE, Wang; PMID 10486269]; VCP [NetPath, SPIKE, Wang; PMID 11086075]; YWHAZ [DOMINO, HPRD, IntAct, Lit-BM-17, SPIKE; PMID 10642536]

Intercellular roles and location: adhesion, cell adhesion, cell surface, extracellular, ligand, ligand regulator, plasma membrane, plasma membrane transmembrane, receptor, secreted, transmembrane, transmembrane predicted
NetPath pathways: Interleukin-9 (IL-9)
SignaLink pathways: JAK/STAT

Target: IL9R
Identifier: Q01113
Protein name: Interleukin-9 receptor